The AR induction pathway in ‘T337’ basal cuttings
iTRAQ-Based Proteomic Analysis Reveals Potential Regulation Networks of IBA-Induced Adventitious Root Formation in Apple. Chao Lei, et al. Int J Mol Sci. 2018 Mar;19(3):667. PMC5877528, Figure 6

Model of the AR induction pathway in ‘T337’ basal cuttings. After the supplement of exogenous IBA, proteins related to auxin homeostasis and transport facilitated the auxin accumulation in apple, which promoted auxin signaling, as well as nitric oxide signaling. Enhanced ethylene biosynthesis promoted H2O2 accumulation and ethylene signaling. Meanwhile, cytokinin signal was reduced and abscisic acid signal was enhanced. Sugar metabolism and energy production proteins ensured adequate carbon skeleton and energy supply. Protein homeostasis proteins, especially proteins related to ubiquitinylation might participate in adventitious roots (ARs) formation through the regulation of phytohormone signaling. In addition, microtubule proteins, along with proteins related to cell wall properties, functioned in the shift from cell division to cell differentiation to stimulate AR formation instead of callus formation. IAMT, Indole-3-acetate O-methyltransferase 1; ILR1, IAA-amino acid hydrolase; GH3, Indole-3-acetic acid-amido synthetase; Arf GAPs, ADP-ribosylation factor GTPase-activating protein; AHP, Histidine-containing phosphotransfer protein; ARRs, two-component response regulators; PYL9, Abscisic acid receptor PYL9; PYL4, Abscisic acid receptor PYL4; ABI5, ABSCISIC ACID-INSENSITIVE 5-like protein; ACO, 1-aminocyclopropane-1-carboxylate oxidases; HSPs, Heat shock 70 kDa protein; POD, Peroxidase; MAPK, Mitogen-activated protein kinase; ERF4, Ethylene-responsive transcription factor 4; E3 UL, E3 ubiquitin ligase; 26S PRS, 26S proteasome regulatory subunits; UCTH, Ubiquitin C-terminal hydrolases; FBP, F-box protein; RP, Ribosomal protein; EF, Elongation factor; ETIF, Eukaryotic translation initiation factor; TDI, Thiol-disulfide isomerase; Trxs, Thioredoxins; TBL α-3, Tubulin alpha-3; α-TBLS, Alpha-tubulin suppressor; XEP, Xyloglucan endotransglucosylase protein; ELP, Expansin-like protein; PLL, Pectin lyase-like superfamily protein; α-l-AFL, α-l-arabinofuranosidase; CLU, Cellulase; AGPase, ADP-glucose pyrophosphorylase; PGM, phosphoglucomutase; PDH, Pyruvate dehydrogenase; ICDH, Isocitrate dehydrogenase; 2-OG, 2-oxoglutarate; MDH, malic enzyme; HXK, Hexokinase; PEK, 6-phosphofructokinase; GAPDH, glyceraldehyde-3-phosphate dehydrogenase; PGK, 3-phosphoglycerate kinase; ADH, alcohol dehydrogenase.

Text mining of the figure suggests these Homo sapiens genes: WNK3, CLU, ARR3, AR, XK, GAPDH
